An enzyme class
Reactions measured:
- 2-Mercaptoethanesulfonate + Methylcobalamin <-> Cob(I)alamin + 2-(Methylthio)ethanesulfonate
- Dimethyl sulfide + Cob(I)alamin <-> Methanethiol + Methylcobalamin

EC 2.1.1.251, methylated-thiol---coenzyme M methyltransferase (SABIO-RK enzyme)
Class: Transferases > Transferring one-carbon groups > Methyltransferases